Tetrahydrofolate interconversion in Cenarchaeum symbiosum (strain A)

Class: One-carbon metabolism

Member: Bifunctional protein FolD, gene folD (CENSYa_0115), UniProt A0RTU3, EC 1.5.1.5, 3.5.4.9
  (6R)-5,10-methylene-5,6,7,8-tetrahydrofolate + NADP(+) = (6R)-5,10-methenyltetrahydrofolate + NADPH [RHEA:22812]
  (6R)-5,10-methenyltetrahydrofolate + H2O = (6R)-10-formyltetrahydrofolate + H(+) [RHEA:23700]
  Function: Catalyzes the oxidation of 5,10-methylenetetrahydrofolate to 5,10-methenyltetrahydrofolate and then the hydrolysis of 5,10-methenyltetrahydrofolate to 10-formyltetrahydrofolate.
  Evidence for the pathway: by sequence model
